MNXR166715: glucosylceramide beta-1,4-galactosyltransferase

Reaction: UDP (MNXM1102128) + a beta-D-Gal-(1->4)-beta-D-Glc-(1<->1)-Cer(d18:1(4E)) (MNXM1108011) = UDP-alpha-D-galactose (MNXM1104754) + a beta-D-glucosyl-(1<->1')-N-acylsphing-4-enine (MNXM1371166)
Not balanced or not checked.
Compounds:
- UDP (MNXM1102128; chebi:58223), C9H11N2O12P2, charge -3, SMILES O=C1C=CN([C@@H]2O[C@H](COP(=O)([O-])OP(=O)([O-])[O-])[C@@H](O)[C@H]2O)C(=O)N1
- a beta-D-Gal-(1->4)-beta-D-Glc-(1<->1)-Cer(d18:1(4E)) (MNXM1108011; chebi:17950), C31H56NO13*, charge 0, SMILES [*]C(=O)N[C@@H](CO[C@@H]1O[C@H](CO)[C@@H](O[C@@H]2O[C@H](CO)[C@H](O)[C@H](O)[C@H]2O)[C@H](O)[C@H]1O)[C@H](O)/C=C/CCCCCCCCCCCCC
- UDP-alpha-D-galactose (MNXM1104754; chebi:66914), C15H22N2O17P2, charge -2, SMILES O=C1C=CN([C@@H]2O[C@H](COP(=O)([O-])OP(=O)([O-])O[C@H]3O[C@H](CO)[C@H](O)[C@H](O)[C@H]3O)[C@@H](O)[C@H]2O)C(=O)N1
- a beta-D-glucosyl-(1<->1')-N-acylsphing-4-enine (MNXM1371166; chebi:22801), C25H46NO8*, charge 0, SMILES [*]C(=O)N[C@@H](CO[C@@H]1O[C@H](CO)[C@@H](O)[C@H](O)[C@H]1O)[C@H](O)/C=C/CCCCCCCCCCCCC
EC numbers: 2.4.1.274 (glucosylceramide beta-1,4-galactosyltransferase)

The same reaction in each source database:
- Rhea 31495: a beta-D-glucosyl-(1<->1')-N-acylsphing-4-enine + UDP-alpha-D-galactose = a beta-D-Gal-(1->4)-beta-D-Glc-(1<->1)-Cer(d18:1(4E)) + UDP + H(+)
